succinyl-CoA:itaconate CoA-transferase
KEGG reaction R02407

Equation
Succinyl-CoA + Itaconate <=> Succinate + Itaconyl-CoA

Compounds
- Succinate (C00042, C4H6O4)
- Succinyl-CoA (C00091, C25H40N7O19P3S)
- Itaconate (C00490, C5H6O4)
- Itaconyl-CoA (C00531, C26H40N7O19P3S)

Substrate-product pairs
- Succinate / Succinyl-CoA (RC00014)
- Itaconate / Itaconyl-CoA (RC00014)

Pathways
- C5-Branched dibasic acid metabolism (map00660)
- Metabolic pathways (map01100)

Enzymes
- (EC 2.8.3.-)

Orthologs
- itaconate CoA-transferase (ict-Y, K18288)
- itaconate CoA-transferase (ict-P, K18289)

Cross-references
- RHEA: 38286
